# Thymidine
Organism: Homo sapiens

Receptors in cell-cell communication lists:
ACKR3 (Atypical chemokine receptor 3): listed by MetaLinksDB; metabolite binding; score 276
ADORA1 (Adenosine receptor A1): listed by MetaLinksDB; metabolite binding; score 491
ADORA2A (Adenosine receptor A2a): listed by MetaLinksDB; metabolite binding; score 577
ADORA2B (Adenosine receptor A2b): listed by MetaLinksDB; metabolite binding; score 497
ADRA1A (Alpha-1A adrenergic receptor): listed by MetaLinksDB; metabolite binding; score 205
ADRA1B (Alpha-1B adrenergic receptor): listed by MetaLinksDB; metabolite binding; score 205
ADRA1D (Alpha-1D adrenergic receptor): listed by MetaLinksDB; metabolite binding; score 205
ADRA2A (Alpha-2A adrenergic receptor): listed by MetaLinksDB; metabolite binding; score 205
ADRA2C (Alpha-2C adrenergic receptor): listed by MetaLinksDB; metabolite binding; score 205
ADRB1 (Beta-1 adrenergic receptor): listed by MetaLinksDB; metabolite binding; score 205
ADRB2 (Beta-2 adrenergic receptor): listed by MetaLinksDB; metabolite binding; score 205
ADRB3 (Beta-3 adrenergic receptor): listed by MetaLinksDB; metabolite binding; score 205
AGTR1 (Type-1 angiotensin II receptor): listed by MetaLinksDB; metabolite binding; score 271
AGTR2 (Type-2 angiotensin II receptor): listed by MetaLinksDB; metabolite binding; score 316
APLNR (Apelin receptor): listed by MetaLinksDB; metabolite binding; score 205
AVPR1A (Vasopressin V1a receptor): listed by MetaLinksDB; metabolite binding; score 205
AVPR1B (Vasopressin V1b receptor): listed by MetaLinksDB; metabolite binding; score 205
AVPR2 (Vasopressin V2 receptor): listed by MetaLinksDB; metabolite binding; score 205
BDKRB1 (B1 bradykinin receptor): listed by MetaLinksDB; metabolite binding; score 205
BRS3 (Bombesin receptor subtype-3): listed by MetaLinksDB; metabolite binding; score 205
CCKAR (Cholecystokinin receptor type A): listed by MetaLinksDB; metabolite binding; score 205
CCKBR (Gastrin/cholecystokinin type B receptor): listed by MetaLinksDB; metabolite binding; score 205
CCR1 (C-C chemokine receptor type 1): listed by MetaLinksDB; metabolite binding; score 205
CCR3 (C-C chemokine receptor type 3): listed by MetaLinksDB; metabolite binding; score 205
CCR4 (C-C chemokine receptor type 4): listed by MetaLinksDB; metabolite binding; score 205
CCR5 (C-C chemokine receptor type 5): listed by MetaLinksDB; metabolite binding; score 322
CCR9 (C-C chemokine receptor type 9): listed by MetaLinksDB; metabolite binding; score 205
CNR1 (Cannabinoid receptor 1): listed by MetaLinksDB; metabolite binding; score 205
CNR2 (Cannabinoid receptor 2): listed by MetaLinksDB; metabolite binding; score 205
CXCR4 (C-X-C chemokine receptor type 4): listed by MetaLinksDB; metabolite binding; score 301
CXCR6 (C-X-C chemokine receptor type 6): listed by MetaLinksDB; metabolite binding; score 205
DRD2 (Dopamine receptor D2): listed by MetaLinksDB; metabolite binding; score 205
DRD3 (Dopamine receptor D3): listed by MetaLinksDB; metabolite binding; score 205
DRD4 (Dopamine receptor D4): listed by MetaLinksDB; metabolite binding; score 205
DRD5 (Dopamine receptor D5): listed by MetaLinksDB; metabolite binding; score 205
EDNRA (Endothelin-1 receptor): listed by MetaLinksDB; metabolite binding; score 279
EDNRB (Endothelin receptor type B): listed by MetaLinksDB; metabolite binding; score 266
FFAR4 (Free fatty acid receptor 4): listed by MetaLinksDB; metabolite binding; score 205
GALR1 (Galanin receptor type 1): listed by MetaLinksDB; metabolite binding; score 205
GALR2 (Galanin receptor type 2): listed by MetaLinksDB; metabolite binding; score 205
GALR3 (Galanin receptor type 3): listed by MetaLinksDB; metabolite binding; score 205
GHSR (Growth hormone secretagogue receptor type 1): listed by MetaLinksDB; metabolite binding; score 205
GNRHR (Gonadotropin-releasing hormone receptor): listed by MetaLinksDB; metabolite binding; score 205
GPR119 (Glucose-dependent insulinotropic receptor): listed by MetaLinksDB; metabolite binding; score 205
GPR12 (G protein-coupled receptor 12): listed by MetaLinksDB; metabolite binding; score 205
GPR135 (G protein-coupled receptor 135): listed by MetaLinksDB; metabolite binding; score 205
GPR139 (Probable G protein-coupled receptor 139): listed by MetaLinksDB; metabolite binding; score 205
GPR142 (G protein-coupled receptor 142): listed by MetaLinksDB; metabolite binding; score 205
GPR148 (Probable G protein-coupled receptor 148): listed by MetaLinksDB; metabolite binding; score 205
GPR150 (Probable G protein-coupled receptor 150): listed by MetaLinksDB; metabolite binding; score 205
GPR151 (G protein-coupled receptor 151): listed by MetaLinksDB; metabolite binding; score 205
GPR173 (Probable G protein-coupled receptor 173): listed by MetaLinksDB; metabolite binding; score 205
GPR176 (G protein-coupled receptor 176): listed by MetaLinksDB; metabolite binding; score 205
GPR19 (Probable G protein-coupled receptor 19): listed by MetaLinksDB; metabolite binding; score 205
GPR22 (G protein-coupled receptor 22): listed by MetaLinksDB; metabolite binding; score 205
GPR26 (G protein-coupled receptor 26): listed by MetaLinksDB; metabolite binding; score 205
GPR27 (Probable G protein-coupled receptor 27): listed by MetaLinksDB; metabolite binding; score 205
GPR3 (G protein-coupled receptor 3): listed by MetaLinksDB; metabolite binding; score 205
GPR37 (Prosaposin receptor GPR37): listed by MetaLinksDB; metabolite binding; score 205
GPR37L1 (G protein-coupled receptor 37-like 1): listed by MetaLinksDB; metabolite binding; score 205
GPR39 (G protein-coupled receptor 39): listed by MetaLinksDB; metabolite binding; score 205
GPR45 (Probable G protein-coupled receptor 45): listed by MetaLinksDB; metabolite binding; score 205
GPR52 (G protein-coupled receptor 52): listed by MetaLinksDB; metabolite binding; score 205
GPR6 (G protein-coupled receptor 6): listed by MetaLinksDB; metabolite binding; score 205
GPR61 (G protein-coupled receptor 61): listed by MetaLinksDB; metabolite binding; score 205
GPR62 (G protein-coupled receptor 62): listed by MetaLinksDB; metabolite binding; score 205
GPR63 (Probable G protein-coupled receptor 63): listed by MetaLinksDB; metabolite binding; score 205
GPR65 (G protein-coupled receptor 65): listed by MetaLinksDB; metabolite binding; score 205
GPR78 (G protein-coupled receptor 78): listed by MetaLinksDB; metabolite binding; score 205
GPR83 (G protein-coupled receptor 83): listed by MetaLinksDB; metabolite binding; score 205
GPR84 (G protein-coupled receptor 84): listed by MetaLinksDB; metabolite binding; score 205
GPR85 (Probable G protein-coupled receptor 85): listed by MetaLinksDB; metabolite binding; score 205
GPR88 (G protein-coupled receptor 88): listed by MetaLinksDB; metabolite binding; score 205
GRPR (Gastrin-releasing peptide receptor): listed by MetaLinksDB; metabolite binding; score 205
HCRTR1 (Orexin/Hypocretin receptor type 1): listed by MetaLinksDB; metabolite binding; score 205
HCRTR2 (Orexin receptor type 2): listed by MetaLinksDB; metabolite binding; score 205
HRH2 (Histamine H2 receptor): listed by MetaLinksDB; metabolite binding; score 205
HRH3 (Histamine H3 receptor): listed by MetaLinksDB; metabolite binding; score 205
HRH4 (Histamine H4 receptor): listed by MetaLinksDB; metabolite binding; score 205
HTR1A (5-hydroxytryptamine receptor 1A): listed by MetaLinksDB; metabolite binding; score 205
HTR1B (5-hydroxytryptamine receptor 1B): listed by MetaLinksDB; metabolite binding; score 205
HTR1E (5-hydroxytryptamine receptor 1E): listed by MetaLinksDB; metabolite binding; score 205
HTR1F (5-hydroxytryptamine receptor 1F): listed by MetaLinksDB; metabolite binding; score 205
HTR2B (5-hydroxytryptamine receptor 2B): listed by MetaLinksDB; metabolite binding; score 205
HTR2C (5-hydroxytryptamine receptor 2C): listed by MetaLinksDB; metabolite binding; score 205
HTR4 (5-hydroxytryptamine receptor 4): listed by MetaLinksDB; metabolite binding; score 205
HTR5A (5-hydroxytryptamine receptor 5A): listed by MetaLinksDB; metabolite binding; score 205
HTR6 (5-hydroxytryptamine receptor 6): listed by MetaLinksDB; metabolite binding; score 205
HTR7 (5-hydroxytryptamine receptor 7): listed by MetaLinksDB; metabolite binding; score 205
KISS1R (KiSS-1 receptor): listed by MetaLinksDB; metabolite binding; score 205
LPAR1 (Lysophosphatidic acid receptor 1): listed by MetaLinksDB; metabolite binding; score 205
LPAR2 (Lysophosphatidic acid receptor 2): listed by MetaLinksDB; metabolite binding; score 205
LPAR3 (Lysophosphatidic acid receptor 3): listed by MetaLinksDB; metabolite binding; score 205
LTB4R (Leukotriene B4 receptor 1): listed by MetaLinksDB; metabolite binding; score 205
LTB4R2 (Leukotriene B4 receptor 2): listed by MetaLinksDB; metabolite binding; score 205
MC1R (Melanocyte-stimulating hormone receptor): listed by MetaLinksDB; metabolite binding; score 205
MC2R (Adrenocorticotropic hormone receptor): listed by MetaLinksDB; metabolite binding; score 205
MC3R (Melanocortin receptor 3): listed by MetaLinksDB; metabolite binding; score 205
MC4R (Melanocortin receptor 4): listed by MetaLinksDB; metabolite binding; score 205
MC5R (Melanocortin receptor 5): listed by MetaLinksDB; metabolite binding; score 205
MCHR1 (Melanin-concentrating hormone receptor 1): listed by MetaLinksDB; metabolite binding; score 205
MCHR2 (Melanin-concentrating hormone receptor 2): listed by MetaLinksDB; metabolite binding; score 205
MLNR (Motilin receptor): listed by MetaLinksDB; metabolite binding; score 205
NMBR (Neuromedin-B receptor): listed by MetaLinksDB; metabolite binding; score 205
NMUR1 (Neuromedin-U receptor 1): listed by MetaLinksDB; metabolite binding; score 205
NMUR2 (Neuromedin-U receptor 2): listed by MetaLinksDB; metabolite binding; score 205
NPBWR2 (Neuropeptides B/W receptor type 2): listed by MetaLinksDB; metabolite binding; score 205
NPFFR1 (Neuropeptide FF receptor 1): listed by MetaLinksDB; metabolite binding; score 205
NPFFR2 (Neuropeptide FF receptor 2): listed by MetaLinksDB; metabolite binding; score 205
NPSR1 (Neuropeptide S receptor): listed by MetaLinksDB; metabolite binding; score 205
NPY1R (Neuropeptide Y receptor type 1): listed by MetaLinksDB; metabolite binding; score 205
NPY2R (Neuropeptide Y receptor type 2): listed by MetaLinksDB; metabolite binding; score 205
NPY4R (Neuropeptide Y receptor type 4): listed by MetaLinksDB; metabolite binding; score 205
NPY5R (Neuropeptide Y receptor type 5): listed by MetaLinksDB; metabolite binding; score 205
NTSR1 (Neurotensin receptor type 1): listed by MetaLinksDB; metabolite binding; score 205
NTSR2 (Neurotensin receptor type 2): listed by MetaLinksDB; metabolite binding; score 205
OPN1LW (Long-wave-sensitive opsin 1): listed by MetaLinksDB; metabolite binding; score 205
OPN1SW (Short-wave-sensitive opsin 1): listed by MetaLinksDB; metabolite binding; score 205
OPN3 (Opsin-3): listed by MetaLinksDB; metabolite binding; score 205
OPN4 (Melanopsin): listed by MetaLinksDB; metabolite binding; score 205
OPN5 (Opsin-5): listed by MetaLinksDB; metabolite binding; score 205
OPRD1 (Delta-type opioid receptor): listed by MetaLinksDB; metabolite binding; score 205
OPRK1 (Kappa-type opioid receptor): listed by MetaLinksDB; metabolite binding; score 205
OPRL1 (Nociceptin receptor): listed by MetaLinksDB; metabolite binding; score 205
OPRM1 (Mu-type opioid receptor): listed by MetaLinksDB; metabolite binding; score 205
OXTR (Oxytocin receptor): listed by MetaLinksDB; metabolite binding; score 205
PRLHR (Prolactin-releasing peptide receptor): listed by MetaLinksDB; metabolite binding; score 205
PROKR1 (Prokineticin receptor 1): listed by MetaLinksDB; metabolite binding; score 205
PROKR2 (Prokineticin receptor 2): listed by MetaLinksDB; metabolite binding; score 205
PTGDR (Prostaglandin D2 receptor): listed by MetaLinksDB; metabolite binding; score 205
PTGER1 (Prostaglandin E2 receptor EP1 subtype): listed by MetaLinksDB; metabolite binding; score 307
PTGER2 (Prostaglandin E2 receptor EP2 subtype): listed by MetaLinksDB; metabolite binding; score 205
PTGER3 (Prostaglandin E2 receptor EP3 subtype): listed by MetaLinksDB; metabolite binding; score 205
PTGER4 (Prostaglandin E2 receptor EP4 subtype): listed by MetaLinksDB; metabolite binding; score 279
PTGFR (Prostaglandin F2-alpha receptor): listed by MetaLinksDB; metabolite binding; score 205
PTGIR (Prostacyclin receptor): listed by MetaLinksDB; metabolite binding; score 205
QRFPR (Pyroglutamylated RF-amide peptide receptor): listed by MetaLinksDB; metabolite binding; score 205
RHO (Rhodopsin): listed by MetaLinksDB; metabolite binding; score 292
RXFP3 (Relaxin-3 receptor 1): listed by MetaLinksDB; metabolite binding; score 205
RXFP4 (Relaxin-3 receptor 2): listed by MetaLinksDB; metabolite binding; score 205
SLC29A1 (Equilibrative nucleoside transporter 1): listed by MEBOCOST; metabolite transporter
SLC29A2 (Equilibrative nucleoside transporter 2): listed by MEBOCOST; metabolite transporter
SSTR1 (Somatostatin receptor type 1): listed by MetaLinksDB; metabolite binding; score 205
SSTR2 (Somatostatin receptor type 2): listed by MetaLinksDB; metabolite binding; score 205
SSTR4 (Somatostatin receptor type 4): listed by MetaLinksDB; metabolite binding; score 205
SSTR5 (Somatostatin receptor type 5): listed by MetaLinksDB; metabolite binding; score 205
TAAR1 (Trace amine-associated receptor 1): listed by MetaLinksDB; metabolite binding; score 205
TAAR2 (Trace amine-associated receptor 2): listed by MetaLinksDB; metabolite binding; score 205
TAAR5 (Trace amine-associated receptor 5): listed by MetaLinksDB; metabolite binding; score 205
TAAR6 (Trace amine-associated receptor 6): listed by MetaLinksDB; metabolite binding; score 205
TAAR8 (Trace amine-associated receptor 8): listed by MetaLinksDB; metabolite binding; score 205
TBXA2R (Thromboxane A2 receptor): listed by MetaLinksDB; metabolite binding; score 205
TRHR (Thyrotropin-releasing hormone receptor): listed by MetaLinksDB; metabolite binding; score 205
UTS2R (Urotensin-2 receptor): listed by MetaLinksDB; metabolite binding; score 205